Pattern diagram HHT influence miR-18a-3p and AKT/mTOR signaling pathway
Homoharringtonine inhibited breast cancer cells growth via miR-18a-3p/AKT/mTOR signaling pathway. Li-bin Wang, et al. Int J Biol Sci. 2021;17(4):995-1009. PMC8040299, F10

Pattern diagram HHT influence miR-18a-3p and AKT/mTOR signaling pathway. The pattern diagram demonstrated how HHT influence miR-18a-3p and AKT/mTOR signaling pathway expression and exhibited its function.

Possible Homo sapiens genes, matched automatically to the figure's text: BAX, BCL2, PDK1, MMP9, MTOR
